Pathway: heme O biosynthesis
Organism: Pseudomonas aeruginosa (strain ATCC 15692 / DSM 22644 / CIP 104116 / JCM 14847 / LMG 12228 / 1C / PRS 101 / PAO1)

Class: Porphyrin-containing compound metabolism

Sub-pathway: heme O from protoheme
Step 1 of 1: Protoheme IX farnesyltransferase 1, gene cyoE1 (PA0113), UniProt Q9I719, EC 2.5.1.141
  heme b + (2E,6E)-farnesyl diphosphate + H2O = Fe(II)-heme o + diphosphate [RHEA:28070]
  Location: Cell inner membrane; Multi-pass membrane protein
  Function: Converts heme B (protoheme IX) to heme O by substitution of the vinyl group on carbon 2 of heme B porphyrin ring with a hydroxyethyl farnesyl side group.
  Evidence for the pathway: by sequence model
Step 1 of 1: Protoheme IX farnesyltransferase 2, gene cyoE2 (PA1321), UniProt Q9I423, EC 2.5.1.141
  heme b + (2E,6E)-farnesyl diphosphate + H2O = Fe(II)-heme o + diphosphate [RHEA:28070]
  Location: Cell inner membrane; Multi-pass membrane protein
  Evidence for the pathway: by sequence model
